Pathway figure: The Molecular Basis of Craniofacial Placode Development.
Paper: The Molecular Basis of Craniofacial Placode Development. Sunita Singh, et al. Wiley Interdiscip Rev Dev Biol. ;5(3):363-376. PMC4833591, F3
Possible Homo sapiens genes, matched automatically to the figure's text: GDF1, BMP7, GDF2, FGF8, FGF9, GDF7, FGF7, BMP1, FGF18, FGF10, BMP6, FGF23, FGF17, FGF16, FGF19, BMP10, BMP8A, GDF6, FGF1, FGF2, FGF3, FGF20, FGF21, FGF22, WNT16, WNT10B, BMP8B, GDF5, BMP15, GDF3, WNT9B, WNT10A, WNT5B, WNT3A, WNT4, FGF4, FGF5, FGF6, WNT8B, WNT8A, FGF11, WNT11, WNT1, BMP3, FGF12, FGF13, FGF14, WNT9A, BMP4, BMP5, WNT7B, BMP2, WNT2, WNT3, WNT2B, WNT5A, WNT6, WNT7A

Caption: (A) Prior to and during gastrulation, FGF, BMP and WNT signaling from the underlying hypoblast and mesoderm initiates differentiation in naïve ectoderm. (B) High BMP and WNT signaling along with FGF inhibition promotes non-neural ectoderm on the lateral side of the epiblast while high FGF signaling and reduced BMP and WNT signaling induce neural ectoderm formation in the medial side of epiblast in developing embryo. (C) The neural border is induced between non-neural and neural ectoderm. (D) Attenuation of BMP and WNT signaling in presence of FGF induces the pre-placodal region, while high BMP and WNT promote epidermis formation. On other hand, BMP and WNT along with FGF signaling promotes neural crest induction closer to the neural plate. Activation (green) and repression (magenta) of signaling pathways are color coded and the arrows indicate whether a signaling pathway is activated (↑) or inhibited (↓). BMP, Bone Morphogenetic Protein; FGF, Fibroblast Growth Factor; NC, Neural Crest; PPR, Pre-Placodal Region.
